Increase in reactive oxygen and nitrogen species (RONS) leads to increase oxidation of the di-copper moiety of the hemocyanin active site
Key event relationship 2798, AOP-Wiki
Upstream event: Increase in reactive oxygen and nitrogen species (RONS)
Downstream event: increase oxidation of the di-copper moiety of the hemocyanin active site

Part of:
- Energy deposition from internalized Ra-226 decay lower oxygen binding capacity of hemocyanin (AOP 473)